2-(4-morpholinyl)-8-phenyl-4H-1-benzopyran-4-one (part 7 of 10)
Homo sapiens, Comparative Toxicogenomics Database, MeSH C085911

- 2-(4-morpholinyl)-8-phenyl-4H-1-benzopyran-4-one inhibits the reaction [[Methionine deficiency co-treated with Choline deficiency] results in increased expression of SOCS3 mRNA] (PMID 25712622)
- 2-(4-morpholinyl)-8-phenyl-4H-1-benzopyran-4-one inhibits the reaction [miltirone inhibits the reaction [1-Methyl-4-phenylpyridinium results in decreased activity of SOD1 protein]] (PMID 35810264)
- 2-(4-morpholinyl)-8-phenyl-4H-1-benzopyran-4-one inhibits the reaction [voacangine inhibits the reaction [Oxygen deficiency results in decreased expression of SOD1 protein]] (PMID 38666302)
- 2-(4-morpholinyl)-8-phenyl-4H-1-benzopyran-4-one promotes the reaction [Oxygen deficiency results in decreased expression of SOD1 protein] (PMID 38666302)
- 2-(4-morpholinyl)-8-phenyl-4H-1-benzopyran-4-one inhibits the reaction [salvin results in increased expression of SOD2 protein] (PMID 26577515, 26686574)
- 2-(4-morpholinyl)-8-phenyl-4H-1-benzopyran-4-one promotes the reaction [VEGFA protein results in increased expression of SOD2 mRNA] (PMID 15308628)
- 2-(4-morpholinyl)-8-phenyl-4H-1-benzopyran-4-one inhibits the reaction [cobaltous chloride results in increased expression of SP1 protein] (PMID 17307335)
- 2-(4-morpholinyl)-8-phenyl-4H-1-benzopyran-4-one inhibits the reaction [Oxygen deficiency results in increased expression of SP1 protein] (PMID 17307335)
- 2-(4-morpholinyl)-8-phenyl-4H-1-benzopyran-4-one inhibits the reaction [tricarbonyldichlororuthenium (II) dimer results in increased phosphorylation of SP1 protein] (PMID 26385185)
- 2-(4-morpholinyl)-8-phenyl-4H-1-benzopyran-4-one affects the reaction [Sijunzi decoction results in decreased expression of SQSTM1 protein] (PMID 36343798)
- 2-(4-morpholinyl)-8-phenyl-4H-1-benzopyran-4-one inhibits the reaction [pachastrissamine analog results in increased expression of SQSTM1 protein] (PMID 35123989)
- 2-(4-morpholinyl)-8-phenyl-4H-1-benzopyran-4-one inhibits the reaction [Silicon Dioxide results in increased phosphorylation of SRC protein] (PMID 29894800)
- 2-(4-morpholinyl)-8-phenyl-4H-1-benzopyran-4-one promotes the reaction [kahweol results in decreased expression of SREBF1 protein] (PMID 30205135)
- kahweol promotes the reaction [2-(4-morpholinyl)-8-phenyl-4H-1-benzopyran-4-one results in decreased expression of SREBF1 protein] (PMID 30205135)
- 2-(4-morpholinyl)-8-phenyl-4H-1-benzopyran-4-one inhibits the reaction [methyllycaconitine results in increased expression of SRR protein] (PMID 24012499)
- 2-(4-morpholinyl)-8-phenyl-4H-1-benzopyran-4-one inhibits the reaction [Silicon Dioxide results in increased phosphorylation of and results in increased activity of STAT3 protein] (PMID 29894800)
- 2-(4-morpholinyl)-8-phenyl-4H-1-benzopyran-4-one promotes the reaction [Arsenic Trioxide results in increased degradation of STMN1 protein] (PMID 20657188)
- 2-(4-morpholinyl)-8-phenyl-4H-1-benzopyran-4-one inhibits the reaction [Tretinoin results in increased activity of STS protein] (PMID 16178010)
- 2-(4-morpholinyl)-8-phenyl-4H-1-benzopyran-4-one affects the reaction [1-Methyl-4-phenylpyridinium affects the expression of STX7 mRNA] (PMID 12710931)
- 2-(4-morpholinyl)-8-phenyl-4H-1-benzopyran-4-one inhibits the reaction [Camptothecin results in increased phosphorylation of TERT protein] (PMID 30851366)
- 2-(4-morpholinyl)-8-phenyl-4H-1-benzopyran-4-one inhibits the reaction [Estradiol results in increased activity of TERT protein] (PMID 16798746)
- 2-(4-morpholinyl)-8-phenyl-4H-1-benzopyran-4-one inhibits the reaction [Raloxifene Hydrochloride results in increased activity of TERT protein] (PMID 16798746)
- 2-(4-morpholinyl)-8-phenyl-4H-1-benzopyran-4-one inhibits the reaction [cobaltiprotoporphyrin results in increased expression of TFAM mRNA] (PMID 24041027)
- 2-(4-morpholinyl)-8-phenyl-4H-1-benzopyran-4-one inhibits the reaction [tricarbonylchloro(glycinato)ruthenium(II) results in increased expression of TFAM mRNA] (PMID 24041027)
- 2-(4-morpholinyl)-8-phenyl-4H-1-benzopyran-4-one inhibits the reaction [arsenite results in increased expression of and results in increased secretion of TGFA protein] (PMID 36343453)
- 2-(4-morpholinyl)-8-phenyl-4H-1-benzopyran-4-one inhibits the reaction [TGFB1 protein results in decreased expression of TJP1 protein] (PMID 30609689)
- 2-(4-morpholinyl)-8-phenyl-4H-1-benzopyran-4-one inhibits the reaction [TGFB1 protein results in increased expression of VIM protein] (PMID 30609689)
- 2-(4-morpholinyl)-8-phenyl-4H-1-benzopyran-4-one inhibits the reaction [Arsenic Trioxide results in increased expression of TGIF1 mRNA] (PMID 25791921)
- 2-(4-morpholinyl)-8-phenyl-4H-1-benzopyran-4-one inhibits the reaction [Arsenic Trioxide results in increased expression of TGIF1 protein] (PMID 21649584)
- 2-(4-morpholinyl)-8-phenyl-4H-1-benzopyran-4-one inhibits the reaction [Ethanol results in increased activity of TGM2 protein] (PMID 18295389)
- 2-(4-morpholinyl)-8-phenyl-4H-1-benzopyran-4-one inhibits the reaction [tamibarotene results in increased expression of THBD mRNA] (PMID 15020266)
- 2-(4-morpholinyl)-8-phenyl-4H-1-benzopyran-4-one promotes the reaction [gadodiamide results in increased expression of TIMP1 protein] (PMID 19561517)
- 2-(4-morpholinyl)-8-phenyl-4H-1-benzopyran-4-one inhibits the reaction [bisphenol A results in increased expression of TIMP2 mRNA] (PMID 19956873)
- 2-(4-morpholinyl)-8-phenyl-4H-1-benzopyran-4-one inhibits the reaction [bisphenol A results in increased expression of TIMP2 protein] (PMID 19956873)
- 2-(4-morpholinyl)-8-phenyl-4H-1-benzopyran-4-one inhibits the reaction [Diethylhexyl Phthalate results in increased expression of TIMP2 mRNA] (PMID 19956873)
- 2-(4-morpholinyl)-8-phenyl-4H-1-benzopyran-4-one inhibits the reaction [Diethylhexyl Phthalate results in increased expression of TIMP2 protein] (PMID 19956873)
- 2-(4-morpholinyl)-8-phenyl-4H-1-benzopyran-4-one inhibits the reaction [Estradiol results in decreased expression of TIMP2 mRNA] (PMID 19956873)
- 2-(4-morpholinyl)-8-phenyl-4H-1-benzopyran-4-one inhibits the reaction [Estradiol results in decreased expression of TIMP2 protein] (PMID 19956873)
- 2-(4-morpholinyl)-8-phenyl-4H-1-benzopyran-4-one inhibits the reaction [lead acetate results in decreased expression of TJP1 protein] (PMID 24200059)
- 2-(4-morpholinyl)-8-phenyl-4H-1-benzopyran-4-one inhibits the reaction [1-nitropyrene results in increased expression of TNF mRNA] (PMID 28633978)
- 2-(4-morpholinyl)-8-phenyl-4H-1-benzopyran-4-one inhibits the reaction [3-nitrofluoranthene results in increased expression of TNF mRNA] (PMID 28633978)
- 2-(4-morpholinyl)-8-phenyl-4H-1-benzopyran-4-one inhibits the reaction [Capsaicin results in increased secretion of TNF protein] (PMID 21474332)
- 2-(4-morpholinyl)-8-phenyl-4H-1-benzopyran-4-one inhibits the reaction [[Methionine deficiency co-treated with Choline deficiency] results in increased expression of TNF mRNA] (PMID 25712622)
- 2-(4-morpholinyl)-8-phenyl-4H-1-benzopyran-4-one inhibits the reaction [Oxygen deficiency results in increased expression of TNF mRNA] (PMID 26974319)
- 2-(4-morpholinyl)-8-phenyl-4H-1-benzopyran-4-one inhibits the reaction [Oxygen deficiency results in increased secretion of TNF protein] (PMID 26974319)
- 2-(4-morpholinyl)-8-phenyl-4H-1-benzopyran-4-one inhibits the reaction [Poly I-C results in increased secretion of TNF protein] (PMID 20932985)
- 2-(4-morpholinyl)-8-phenyl-4H-1-benzopyran-4-one inhibits the reaction [TNF protein results in increased expression of VEGFA mRNA] (PMID 24613819)
- 2-(4-morpholinyl)-8-phenyl-4H-1-benzopyran-4-one inhibits the reaction [TNF protein results in increased secretion of VEGFA protein] (PMID 24613819)
- 2-(4-morpholinyl)-8-phenyl-4H-1-benzopyran-4-one promotes the reaction [rhodojaponin II inhibits the reaction [TNF protein results in increased secretion of Dinoprostone]] (PMID 32613688)
- 2-(4-morpholinyl)-8-phenyl-4H-1-benzopyran-4-one promotes the reaction [rhodojaponin II inhibits the reaction [TNF protein results in increased secretion of Nitric Oxide]] (PMID 32613688)
- Resveratrol promotes the reaction [2-(4-morpholinyl)-8-phenyl-4H-1-benzopyran-4-one results in increased expression of TNFRSF10A protein] (PMID 21179458)
- Resveratrol promotes the reaction [2-(4-morpholinyl)-8-phenyl-4H-1-benzopyran-4-one results in increased expression of TNFRSF10B protein] (PMID 21179458)
- Resveratrol promotes the reaction [2-(4-morpholinyl)-8-phenyl-4H-1-benzopyran-4-one results in increased expression of TNFSF10 protein] (PMID 21179458)
- [2-(4-morpholinyl)-8-phenyl-4H-1-benzopyran-4-one co-treated with cyadox] results in increased expression of TP53 mRNA (PMID 30265530)
- [2-(4-morpholinyl)-8-phenyl-4H-1-benzopyran-4-one co-treated with Hydrogen Peroxide] results in increased expression of TP53 mRNA (PMID 30265530)
- 2-(4-morpholinyl)-8-phenyl-4H-1-benzopyran-4-one inhibits the reaction [di-n-propyldithiocarbamate results in increased expression of and results in increased phosphorylation of TP53 protein] (PMID 32687844)
- 2-(4-morpholinyl)-8-phenyl-4H-1-benzopyran-4-one inhibits the reaction [Doxorubicin results in increased expression of TP53 protein] (PMID 20856197)
- 2-(4-morpholinyl)-8-phenyl-4H-1-benzopyran-4-one inhibits the reaction [Fluorometholone inhibits the reaction [Glucose results in increased expression of TP53 protein]] (PMID 35264022)
- 2-(4-morpholinyl)-8-phenyl-4H-1-benzopyran-4-one inhibits the reaction [Nitric Oxide results in increased phosphorylation of TP53 protein] (PMID 16024610)
- 2-(4-morpholinyl)-8-phenyl-4H-1-benzopyran-4-one inhibits the reaction [Particulate Matter results in decreased expression of TP53 protein] (PMID 26942697)
- 2-(4-morpholinyl)-8-phenyl-4H-1-benzopyran-4-one inhibits the reaction [Resveratrol results in increased phosphorylation of TP53 protein] (PMID 17534123)
- 2-(4-morpholinyl)-8-phenyl-4H-1-benzopyran-4-one inhibits the reaction [spermine nitric oxide complex results in increased phosphorylation of TP53 protein] (PMID 16024610)
- 2-(4-morpholinyl)-8-phenyl-4H-1-benzopyran-4-one results in decreased expression of and results in decreased phosphorylation of TP53 protein (PMID 32687844)
- TP53 protein results in increased susceptibility to [Doxorubicin co-treated with 2-(4-morpholinyl)-8-phenyl-4H-1-benzopyran-4-one] (PMID 20856197)
- 2-(4-morpholinyl)-8-phenyl-4H-1-benzopyran-4-one inhibits the reaction [[sodium arsenite results in increased abundance of Arsenic] which results in increased expression of TWIST1 mRNA] (PMID 39818140)
- 2-(4-morpholinyl)-8-phenyl-4H-1-benzopyran-4-one inhibits the reaction [[sodium arsenite results in increased abundance of Arsenic] which results in increased expression of TWIST1 protein] (PMID 33396024, 39818140)
- 2-(4-morpholinyl)-8-phenyl-4H-1-benzopyran-4-one inhibits the reaction [TXN protein results in decreased susceptibility to Oxygen] (PMID 20812253)
- [Wortmannin co-treated with 2-(4-morpholinyl)-8-phenyl-4H-1-benzopyran-4-one] results in decreased expression of TYR protein (PMID 28849034)
- 2-(4-morpholinyl)-8-phenyl-4H-1-benzopyran-4-one inhibits the reaction [erucin results in increased expression of UGT1A1 mRNA] (PMID 15896333)
- 2-(4-morpholinyl)-8-phenyl-4H-1-benzopyran-4-one inhibits the reaction [cobaltiprotoporphyrin results in increased expression of UQCRC1 protein] (PMID 24041027)
- 2-(4-morpholinyl)-8-phenyl-4H-1-benzopyran-4-one inhibits the reaction [tricarbonylchloro(glycinato)ruthenium(II) results in increased expression of UQCRC1 protein] (PMID 24041027)
- 2-(4-morpholinyl)-8-phenyl-4H-1-benzopyran-4-one inhibits the reaction [Particulate Matter results in increased expression of VCAM1 protein] (PMID 25876056)
- 2-(4-morpholinyl)-8-phenyl-4H-1-benzopyran-4-one inhibits the reaction [4-hydroxyestradiol results in increased expression of VEGFA protein] (PMID 15050414)
- 2-(4-morpholinyl)-8-phenyl-4H-1-benzopyran-4-one inhibits the reaction [4-tert-octylphenol results in increased secretion of VEGFA protein] (PMID 18252963)
- 2-(4-morpholinyl)-8-phenyl-4H-1-benzopyran-4-one inhibits the reaction [butylbenzyl phthalate results in increased secretion of VEGFA protein] (PMID 18252963)
- 2-(4-morpholinyl)-8-phenyl-4H-1-benzopyran-4-one inhibits the reaction [Cadmium Chloride results in increased expression of VEGFA mRNA] (PMID 21984483)
- 2-(4-morpholinyl)-8-phenyl-4H-1-benzopyran-4-one inhibits the reaction [cobaltous chloride results in increased expression of VEGFA mRNA] (PMID 15040022)
- 2-(4-morpholinyl)-8-phenyl-4H-1-benzopyran-4-one inhibits the reaction [cobaltous chloride results in increased secretion of VEGFA protein] (PMID 16682453)
- 2-(4-morpholinyl)-8-phenyl-4H-1-benzopyran-4-one inhibits the reaction [cornin iridoid results in increased expression of VEGFA protein] (PMID 23702325)
- 2-(4-morpholinyl)-8-phenyl-4H-1-benzopyran-4-one inhibits the reaction [Dieldrin results in increased secretion of VEGFA protein] (PMID 18252963)
- 2-(4-morpholinyl)-8-phenyl-4H-1-benzopyran-4-one inhibits the reaction [Estradiol results in increased secretion of VEGFA protein] (PMID 18252963)
- 2-(4-morpholinyl)-8-phenyl-4H-1-benzopyran-4-one inhibits the reaction [Genistein results in increased secretion of VEGFA protein] (PMID 18252963)
- 2-(4-morpholinyl)-8-phenyl-4H-1-benzopyran-4-one inhibits the reaction [Lipopolysaccharides results in increased expression of VEGFA mRNA] (PMID 34978009)
- 2-(4-morpholinyl)-8-phenyl-4H-1-benzopyran-4-one inhibits the reaction [Lipopolysaccharides results in increased expression of VEGFA protein] (PMID 34978009)
- 2-(4-morpholinyl)-8-phenyl-4H-1-benzopyran-4-one inhibits the reaction [[nickel chloride results in increased abundance of Nickel] which results in increased secretion of VEGFA protein] (PMID 30724446)
- 2-(4-morpholinyl)-8-phenyl-4H-1-benzopyran-4-one inhibits the reaction [Oxygen deficiency results in increased expression of VEGFA mRNA] (PMID 26974319)
- 2-(4-morpholinyl)-8-phenyl-4H-1-benzopyran-4-one inhibits the reaction [sodium arsenite results in increased expression of VEGFA mRNA] (PMID 22859221)
- 2-(4-morpholinyl)-8-phenyl-4H-1-benzopyran-4-one inhibits the reaction [sodium arsenite results in increased expression of VEGFA protein] (PMID 22859221, 23968725)
- 2-(4-morpholinyl)-8-phenyl-4H-1-benzopyran-4-one inhibits the reaction [Cadmium Chloride promotes the reaction [YWHAQ protein binds to VIM protein]] (PMID 28450285)
- 2-(4-morpholinyl)-8-phenyl-4H-1-benzopyran-4-one inhibits the reaction [Cadmium Chloride results in increased phosphorylation of and results in increased cleavage of and results in increased secretion of VIM protein] (PMID 28450285)
- 2-(4-morpholinyl)-8-phenyl-4H-1-benzopyran-4-one inhibits the reaction [cyanoginosin LR results in decreased expression of VIM protein] (PMID 27856280)
- 2-(4-morpholinyl)-8-phenyl-4H-1-benzopyran-4-one inhibits the reaction [[sodium arsenite results in increased abundance of Arsenic] which results in increased expression of VIM mRNA] (PMID 39818140)
- 2-(4-morpholinyl)-8-phenyl-4H-1-benzopyran-4-one inhibits the reaction [[sodium arsenite results in increased abundance of Arsenic] which results in increased expression of VIM protein] (PMID 33396024, 39818140)
- 2-(4-morpholinyl)-8-phenyl-4H-1-benzopyran-4-one inhibits the reaction [Tetradecanoylphorbol Acetate results in increased expression of VIM protein] (PMID 25656647)
- 2-(4-morpholinyl)-8-phenyl-4H-1-benzopyran-4-one inhibits the reaction [loliolide results in increased expression of WNT5A mRNA] (PMID 31601058)
- [2-(4-morpholinyl)-8-phenyl-4H-1-benzopyran-4-one co-treated with Doxorubicin] results in decreased expression of XIAP protein (PMID 20856197)
- 2-(4-morpholinyl)-8-phenyl-4H-1-benzopyran-4-one inhibits the reaction [Thapsigargin results in increased expression of XIAP mRNA] (PMID 15339911)
- 2-(4-morpholinyl)-8-phenyl-4H-1-benzopyran-4-one inhibits the reaction [Thapsigargin results in increased expression of XIAP protein] (PMID 15339911)
- 2-(4-morpholinyl)-8-phenyl-4H-1-benzopyran-4-one inhibits the reaction [Etoposide results in increased expression of XRCC1 mRNA] (PMID 26046675)
- 2-(4-morpholinyl)-8-phenyl-4H-1-benzopyran-4-one inhibits the reaction [Etoposide results in increased expression of XRCC1 protein] (PMID 26046675)
- 2-(4-morpholinyl)-8-phenyl-4H-1-benzopyran-4-one inhibits the reaction [[sodium arsenite results in increased abundance of Arsenic] which results in increased expression of ZEB1 mRNA] (PMID 39818140)
- 2-(4-morpholinyl)-8-phenyl-4H-1-benzopyran-4-one inhibits the reaction [[sodium arsenite results in increased abundance of Arsenic] which results in increased expression of ZEB1 protein] (PMID 39818140)

Effects on cell and tissue processes:
- 2-(4-morpholinyl)-8-phenyl-4H-1-benzopyran-4-one inhibits the reaction [miltirone inhibits the reaction [1-Methyl-4-phenylpyridinium results in decreased 1-phosphatidylinositol-3-kinase activity]], in Bone Marrow, Cell Line, Tumor (PMID 35810264)
- 2-(4-morpholinyl)-8-phenyl-4H-1-benzopyran-4-one inhibits the reaction [Tetradecanoylphorbol Acetate results in increased activation of protein kinase activity], in A549 Cells (PMID 30696844)
- 2-(4-morpholinyl)-8-phenyl-4H-1-benzopyran-4-one affects activation of protein kinase B activity, in Bronchi, Epithelial Cells, Cell Line, Transformed (PMID 34978009)
- 2-(4-morpholinyl)-8-phenyl-4H-1-benzopyran-4-one analog inhibits the reaction [Sirolimus results in increased activation of protein kinase B activity], in MCF-7 Cells (PMID 23255002)
- 2-(4-morpholinyl)-8-phenyl-4H-1-benzopyran-4-one inhibits the reaction [2''-galloylhyperin results in increased activation of protein kinase B activity], in Hep G2 Cells (PMID 28213291)
- 2-(4-morpholinyl)-8-phenyl-4H-1-benzopyran-4-one inhibits the reaction [amentoflavone inhibits the reaction [1-Methyl-4-phenylpyridinium results in decreased activation of protein kinase B activity]], in Neural Stem Cells, Cell Line, Tumor (PMID 28185818)
- 2-(4-morpholinyl)-8-phenyl-4H-1-benzopyran-4-one inhibits the reaction [anagliptin inhibits the reaction [Hydrogen Peroxide results in decreased activation of protein kinase B activity]], in Human Umbilical Vein Endothelial Cells (PMID 31586451)
- 2-(4-morpholinyl)-8-phenyl-4H-1-benzopyran-4-one inhibits the reaction [Asbestos, Crocidolite results in increased activation of protein kinase B activity], in Pleura, Epithelial Cells, Cell Line (PMID 21454801)
- 2-(4-morpholinyl)-8-phenyl-4H-1-benzopyran-4-one inhibits the reaction [bromopyruvate results in increased activation of protein kinase B activity], in HL-60 Cells (PMID 24307199)
- 2-(4-morpholinyl)-8-phenyl-4H-1-benzopyran-4-one inhibits the reaction [delphinidin inhibits the reaction [TGFB1 results in decreased activation of protein kinase B activity]], in Bone Marrow, Mesenchymal Stem Cells, Hepatocytes, Cells, Cultured (PMID 30365941)
- 2-(4-morpholinyl)-8-phenyl-4H-1-benzopyran-4-one inhibits the reaction [Dexamethasone inhibits the reaction [sodium bisulfide results in decreased activation of protein kinase B activity]], in Lung, Microvessels, Endothelial Cells (PMID 32404561)
- 2-(4-morpholinyl)-8-phenyl-4H-1-benzopyran-4-one inhibits the reaction [EGF protein results in increased activation of protein kinase B activity], in Pancreas, Cell Line, Tumor (PMID 26109002)
- 2-(4-morpholinyl)-8-phenyl-4H-1-benzopyran-4-one inhibits the reaction [EGF protein results in increased activation of protein kinase B activity], in Mammary Glands, Human, Cell Line, Tumor (PMID 27634460)
- 2-(4-morpholinyl)-8-phenyl-4H-1-benzopyran-4-one inhibits the reaction [Etoposide results in increased activation of protein kinase B activity], in Lung, Cell Line, Tumor (PMID 26046675)
- 2-(4-morpholinyl)-8-phenyl-4H-1-benzopyran-4-one inhibits the reaction [HRAS protein mutant form results in increased activation of protein kinase B activity], in Tissues (PMID 30619488)
- 2-(4-morpholinyl)-8-phenyl-4H-1-benzopyran-4-one inhibits the reaction [INS protein promotes the reaction [1-Methyl-4-phenylpyridinium results in increased activation of protein kinase B activity]], in Neural Stem Cells, Cell Line, Tumor (PMID 26364587)
- 2-(4-morpholinyl)-8-phenyl-4H-1-benzopyran-4-one inhibits the reaction [INS protein results in increased activation of protein kinase B activity], in Neural Stem Cells, Cell Line, Tumor (PMID 26364587)
- 2-(4-morpholinyl)-8-phenyl-4H-1-benzopyran-4-one inhibits the reaction [[Methionine deficiency co-treated with Choline deficiency] results in increased activation of protein kinase B activity], in Liver, Cell Line, Tumor (PMID 25712622)
- 2-(4-morpholinyl)-8-phenyl-4H-1-benzopyran-4-one inhibits the reaction [salvin results in increased activation of protein kinase B activity], in Neural Stem Cells, Cell Line, Tumor (PMID 26686574)
- 2-(4-morpholinyl)-8-phenyl-4H-1-benzopyran-4-one inhibits the reaction [Silicon Dioxide results in increased activation of protein kinase B activity], in Keratinocytes, Cell Line (PMID 29894800)
- 2-(4-morpholinyl)-8-phenyl-4H-1-benzopyran-4-one inhibits the reaction [sodium arsenite results in increased activation of protein kinase B activity], in Hep G2 Cells (PMID 27286880)
- 2-(4-morpholinyl)-8-phenyl-4H-1-benzopyran-4-one inhibits the reaction [Tobacco Smoke Pollution results in increased activation of protein kinase B activity], in Bronchi, Epithelial Cells, Cell Line (PMID 21544845)
- 2-(4-morpholinyl)-8-phenyl-4H-1-benzopyran-4-one inhibits the reaction [tricarbonyldichlororuthenium (II) dimer results in increased activation of protein kinase B activity], in Myocytes, Cardiac, Cells, Cultured (PMID 26385185)
- 2-(4-morpholinyl)-8-phenyl-4H-1-benzopyran-4-one promotes the reaction [Resveratrol results in decreased activation of protein kinase B activity], in Sebaceous Glands, Epithelial Cells, Cell Line, Transformed (PMID 25672876)
- 2-(4-morpholinyl)-8-phenyl-4H-1-benzopyran-4-one results in decreased activation of protein kinase B activity, in MCF-7 Cells (PMID 23255002)
- 2-(4-morpholinyl)-8-phenyl-4H-1-benzopyran-4-one results in decreased activation of protein kinase B activity, in Lung, Cell Line, Tumor (PMID 17548900, 26046675)
- 2-(4-morpholinyl)-8-phenyl-4H-1-benzopyran-4-one results in decreased activation of protein kinase B activity, in Pleura, Epithelial Cells, Cell Line (PMID 21454801)
- 2-(4-morpholinyl)-8-phenyl-4H-1-benzopyran-4-one results in decreased activation of protein kinase B activity, in Lung, Epithelial Cells (PMID 23099361)
- 2-(4-morpholinyl)-8-phenyl-4H-1-benzopyran-4-one results in decreased activation of protein kinase B activity, in Keratinocytes, Cell Line (PMID 29894800)
- 2-(4-morpholinyl)-8-phenyl-4H-1-benzopyran-4-one results in decreased activation of protein kinase B activity, in Reed-Sternberg Cells, Cell Line, Tumor (PMID 16412023)
- 2-(4-morpholinyl)-8-phenyl-4H-1-benzopyran-4-one results in decreased activation of protein kinase B activity, in HeLa Cells (PMID 30911355)
- 2-(4-morpholinyl)-8-phenyl-4H-1-benzopyran-4-one results in decreased activation of protein kinase B activity, in Lung, Microvessels, Endothelial Cells (PMID 32404561)
- 2-(4-morpholinyl)-8-phenyl-4H-1-benzopyran-4-one inhibits the reaction [4-(N-methyl-N-nitrosamino)-1-(3-pyridyl)-1-butanone results in decreased anoikis], in Bronchi, Epithelial Cells, Cells, Cultured (PMID 12511591)
- 2-(4-morpholinyl)-8-phenyl-4H-1-benzopyran-4-one inhibits the reaction [Nicotine results in decreased anoikis], in Bronchi, Epithelial Cells, Cells, Cultured (PMID 12511591)
- [2-(4-morpholinyl)-8-phenyl-4H-1-benzopyran-4-one co-treated with Sulindac] results in increased apoptotic DNA fragmentation, in Pancreas, Cell Line, Tumor (PMID 12654560)
- 2-(4-morpholinyl)-8-phenyl-4H-1-benzopyran-4-one inhibits the reaction [salvin inhibits the reaction [Pyruvaldehyde results in increased apoptotic DNA fragmentation]], in Bone Marrow, Cell Line, Tumor (PMID 26577515)
- 2-(4-morpholinyl)-8-phenyl-4H-1-benzopyran-4-one results in increased apoptotic DNA fragmentation, in Ovary, Cell Line, Tumor (PMID 16275998)
- Carboplatin promotes the reaction [2-(4-morpholinyl)-8-phenyl-4H-1-benzopyran-4-one results in increased apoptotic DNA fragmentation], in Ovary, Cell Line, Tumor (PMID 16275998)
- 2-(4-morpholinyl)-8-phenyl-4H-1-benzopyran-4-one affects the reaction [Sijunzi decoction affects apoptotic process], in HCT116 Cells (PMID 36343798)
- 2-(4-morpholinyl)-8-phenyl-4H-1-benzopyran-4-one affects the reaction [Sijunzi decoction affects apoptotic process], in Intestine, Large, Cell Line, Tumor (PMID 36343798)
- [2-(4-morpholinyl)-8-phenyl-4H-1-benzopyran-4-one co-treated with 1-Methyl-4-phenylpyridinium] results in increased apoptotic process, in Neurons, Cell Line, Tumor (PMID 37051183)
- [2-(4-morpholinyl)-8-phenyl-4H-1-benzopyran-4-one co-treated with Carboplatin] results in increased apoptotic process, in Ovary, Cell Line, Tumor (PMID 16275998)
- [2-(4-morpholinyl)-8-phenyl-4H-1-benzopyran-4-one co-treated with fludarabine] results in increased apoptotic process, in Jurkat Cells (PMID 15850772)
- [2-(4-morpholinyl)-8-phenyl-4H-1-benzopyran-4-one co-treated with Sulindac] results in increased apoptotic process, in Pancreas, Cell Line, Tumor (PMID 12654560)
- 2-(4-morpholinyl)-8-phenyl-4H-1-benzopyran-4-one inhibits the reaction [ANGPT2 protein results in decreased apoptotic process], in Endometrium, Microvessels, Endothelial Cells (PMID 31838054)
- 2-(4-morpholinyl)-8-phenyl-4H-1-benzopyran-4-one inhibits the reaction [Cadmium results in increased apoptotic process], in Embryonic Stem Cells, Myocytes, Cardiac, Cells, Cultured (PMID 29993192)
- 2-(4-morpholinyl)-8-phenyl-4H-1-benzopyran-4-one inhibits the reaction [Daunorubicin results in increased apoptotic process], in HT29 Cells (PMID 18789402)
- 2-(4-morpholinyl)-8-phenyl-4H-1-benzopyran-4-one inhibits the reaction [Digitoxin inhibits the reaction [TNF protein results in increased apoptotic process]], in Umbilical Cord, Veins, Endothelial Cells, Cells, Cultured (PMID 19446813)
- 2-(4-morpholinyl)-8-phenyl-4H-1-benzopyran-4-one inhibits the reaction [euscaphic acid inhibits the reaction [Oxygen deficiency results in increased apoptotic process]], in Human Umbilical Vein Endothelial Cells, Cell Line, Transformed (PMID 32298737)
- 2-(4-morpholinyl)-8-phenyl-4H-1-benzopyran-4-one inhibits the reaction [glycine-extended gastrin 17 inhibits the reaction [Celecoxib results in increased apoptotic process]], in HT29 Cells (PMID 16442704)
- 2-(4-morpholinyl)-8-phenyl-4H-1-benzopyran-4-one inhibits the reaction [IFNG protein results in increased apoptotic process], in Prostate, Cell Line, Tumor (PMID 16427044)
- 2-(4-morpholinyl)-8-phenyl-4H-1-benzopyran-4-one inhibits the reaction [Nicotine inhibits the reaction [Camptothecin results in increased apoptotic process]], in Caco-2 Cells (PMID 24095863)
- 2-(4-morpholinyl)-8-phenyl-4H-1-benzopyran-4-one inhibits the reaction [Nicotine inhibits the reaction [Camptothecin results in increased apoptotic process]], in Colon, Cell Line (PMID 24095863)
- 2-(4-morpholinyl)-8-phenyl-4H-1-benzopyran-4-one inhibits the reaction [Nicotine inhibits the reaction [[Cisplatin co-treated with Etoposide] results in increased apoptotic process]], in Nose, Epithelial Cells, Tumor Cells, Cultured (PMID 20338106)
